Relations of Homo sapiens N,N',N''-triacetylchitotriose in HumanCyc, through Pathway Commons
The pairs below are inferred automatically from reactions and complexes. Any citations are for those, not for the pair itself.

N,N',N''-triacetylchitotriose is used to produce N,N'-diacetylchitobiose; N-acetyl-D-glucosamine.